Reactions of EC class 1.7.5 outside named pathways (BKMS-react)

1. nitrate + a quinol = nitrite + a quinone + H2O
   enzyme: nitrate reductase (quinone) (EC 1.7.5.1)
   note: natural substrates
   ids: BRENDA BR49169,BS402795
2. menaquinol-9 + nitrate + H+ = menaquinone-9 + H+ + nitrite + H2O
   enzyme: nitrate reductase (quinone) (EC 1.7.5.1)
   note: natural substrates
   ids: MetaCyc RXN-21815
3. nitrite + demethylmenaquinone + H2O = nitrate + demethylmenaquinol
   enzyme: nitrate reductase (quinone) (EC 1.7.5.1)
   note: natural substrates
   ids: BRENDA BS440358